dTDP-3-N,N-dimethylamino-4-oxo-2,3,6-trideoxy-alpha-L-glucose (cpd32863) in ModelSEED biochemistry

formula C18H28N3O13P2, charge -1, mass 556.379; SMILES Cc1cn([C@H]2C[C@H](O)[C@@H](COP(=O)([O-])OP(=O)([O-])O[C@@H]3C[C@@H]([NH+](C)C)C(=O)[C@H](C)O3)O2)c(=O)[nH]c1=O; InChIKey JFYPCDSRMOHQMH-XWSJDDSLSA-M

Synonyms: dTDP-3-N,N-dimethylamino-4-oxo-2,3,6-trideoxy-beta-L-allose; dTDP-3-N,N-dimethylamino-4-oxo-2,3,6-trideoxy-beta-L-glucose

MetaCyc CPD-14682

Formed in:
- NADP + dTDP-L-megosamine <=> NADPH + H+ + dTDP-3-N,N-dimethylamino-4-oxo-2,3,6-trideoxy-alpha-L-glucose (rxn40903)
- dTDP-3-N,N-dimethylamino-4-oxo-2,3,6-trideoxy-alpha-D-glucose <=> dTDP-3-N,N-dimethylamino-4-oxo-2,3,6-trideoxy-alpha-L-glucose (rxn44926)